Organism: Psychrobacter arcticus (strain DSM 17307 / VKM B-2377 / 273-4)

Member: Bifunctional protein GlmU, gene glmU (Psyc_2073), UniProt Q4FPY8, EC 2.7.7.23, 2.3.1.157
  alpha-D-glucosamine 1-phosphate + acetyl-CoA = N-acetyl-alpha-D-glucosamine 1-phosphate + CoA + H(+) [RHEA:13725]
  N-acetyl-alpha-D-glucosamine 1-phosphate + UTP + H(+) = UDP-N-acetyl-alpha-D-glucosamine + diphosphate [RHEA:13509]
  Cofactors: Mg(2+)
  Location: Cytoplasm
  Evidence for the pathway: by sequence model
Member: UDP-3-O-acylglucosamine N-acyltransferase, gene lpxD (Psyc_1528), UniProt Q4FRI2, EC 2.3.1.191
  a UDP-3-O-[(3R)-3-hydroxyacyl]-alpha-D-glucosamine + a (3R)-hydroxyacyl-[ACP] = a UDP-2-N,3-O-bis[(3R)-3-hydroxyacyl]-alpha-D-glucosamine + holo-[ACP] + H(+) [RHEA:53836]
  Function: Catalyzes the N-acylation of UDP-3-O-acylglucosamine using 3-hydroxyacyl-ACP as the acyl donor. Is involved in the biosynthesis of lipid A, a phosphorylated glycolipid that anchors the lipopolysaccharide to the outer membrane of the cell.
  Evidence for the pathway: by sequence model

Pathway: LPS lipid A biosynthesis (bacterial outer membrane biogenesis) in Psychrobacter arcticus (strain DSM 17307 / VKM B-2377 / 273-4).
